chlorogenic acid biosynthesis I

Organisms with evidence: Coffea arabica, Coffea canephora
Source: MetaCyc

Reaction steps:
1. trans-5-O-(4-coumaroyl)shikimate + a reduced [NADPH-hemoprotein reductase] + oxygen => 5-O-caffeoylshikimate + an oxidized [NADPH-hemoprotein reductase] + H2O (EC 1.14.14.96; RXN-2581)
   enzyme: 4-coumaroylshikimate,NADPH:oxygen oxidoreductase (3-hydroxylating) [Arabidopsis thaliana], encoded by CYP98A3 (At2g40890); located in endoplasmic reticulum
   enzyme: p-coumaroyl ester 3'-hydroxylase [Coffea canephora], encoded by CYP98A36 (Q2Q094)
   enzyme: 5-O-(4-coumaroyl)-D-quinate/shikimate 3'-hydroxylase, gene not recorded
   enzyme: p-coumaroyl ester3'-hydroxylase [Coffea canephora], encoded by CYP98A35 (Q2Q093)
   follows step 4
2. 5-O-caffeoylshikimate + coenzyme A => (E)-caffeoyl-CoA + shikimate (EC 2.3.1.-; RXN-2621)
   enzyme: caffeoyl-CoA:shikimate O-(hydroxycinnamoyl)transferase, gene not recorded (protein hydroxycinnamoyl-CoA: shikimate/quinate hydroxycinnamoyltransferase)
   enzyme: caffeoyl-CoA:shikimate O-(hydroxycinnamoyl)transferase [Nicotiana tabacum], encoded by HCT (Q8GSM7)
   enzyme: caffeoyl-CoA:shikimate O-(hydroxycinnamoyl)transferase [Coffea canephora], encoded by HCT (A4ZKI0)
   enzyme: caffeoyl-CoA:shikimate O-(hydroxycinnamoyl)transferase [Arabidopsis thaliana], encoded by At5g48930
3. 4-coumarate + coenzyme A + ATP => (E)-4-coumaroyl-CoA + AMP + diphosphate (EC 6.2.1.12; 4-COUMARATE--COA-LIGASE-RXN)
   enzyme: 4-coumarate coenzyme A ligase [Arabidopsis thaliana], encoded by 4CL2 (At3g21240), 4CL1 (At1g51680), 4CL3 (At1g65060), 4CL5
   enzyme: 4-coumarate:CoA ligase [Petunia x hybrida], encoded by CNL (I3PB36); located in peroxisome
   enzyme: 4-coumarate-CoA ligase [Rhodopseudomonas palustris], encoded by couB (Q6N8W6); cofactors: Mg2+
   enzyme: 4-coumarate:CoA ligase [Hypericum calycinum], encoded by CNL (J9ZU73); activated by Mg2+, K+; located in peroxisome
   enzyme: 4-coumarate coenzyme A ligase [Lithospermum erythrorhizon], encoded by LE4CL-1 (Q42879); activated by Mg2+ (allosteric); located in cytosol
   enzyme: 4-coumaroyl-CoA synthetase [Sphingomonas sp. SYK6], encoded by ferA (Q8RR27)
   enzyme: 4-coumarate coenzyme A ligase, gene not recorded
   enzyme: 4-coumarate--CoA ligase [Petroselinum crispum], encoded by 4CL2 (P14913); cofactors: Mg2+
   enzyme: 4-coumarate coenzyme A ligase, gene not recorded; cofactors: Mg2+
4. (E)-4-coumaroyl-CoA + shikimate => trans-5-O-(4-coumaroyl)shikimate + coenzyme A (EC 2.3.1.133; 2.3.1.133-RXN)
   enzyme: shikimate O-hydroxycinnamoyltransferase [Trifolium pratense], encoded by HCT1a (B6D7P1)
   enzyme: 4-coumaroyl-CoA:shikimate O-(hydroxycinnamoyl)transferase [Nicotiana tabacum], encoded by HCT (Q8GSM7)
   enzyme: shikimate O-hydroxycinnamoyl transferase [Trifolium pratense], encoded by HCT1b (B6DQK4)
   enzyme: 4-coumaroyl-CoA:shikimate O-(hydroxycinnamoyl)transferase [Coffea canephora], encoded by HCT (A4ZKI0)
   enzyme: 4-coumaroyl-CoA:shikimate O-(hydroxycinnamoyl)transferase, gene not recorded (protein hydroxycinnamoyl-CoA: shikimate/quinate hydroxycinnamoyltransferase)
   enzyme: 4-coumaroyl-CoA:shikimate O-(hydroxycinnamoyl)transferase [Arabidopsis thaliana], encoded by At5g48930
   follows step 2
5. trans-5-O-(4-coumaroyl)-D-quinate + oxygen + a reduced [NADPH-hemoprotein reductase] => trans-5-O-caffeoyl-D-quinate + H2O + an oxidized [NADPH-hemoprotein reductase] (EC 1.14.14.96; 1.14.13.36-RXN)
   enzyme: p-coumaroyl quinate/shikimate 3'-hydroxylase [Coffea canephora], encoded by C3H1 (A4ZKM5)
   enzyme: 5-O-(4-coumaroyl)-D-quinate/shikimate 3'-hydroxylase, gene not recorded
   enzyme: trans-5-O-(4-coumaroyl)-D-quinate,NADPH:oxygen oxidoreductase (3-hydroxylating) [Arabidopsis thaliana], encoded by CYP98A3 (At2g40890); located in endoplasmic reticulum
   enzyme: p-coumaroyl ester 3'-hydroxylase [Coffea canephora], encoded by CYP98A35 (Q2Q093)
   follows step 7
6. trans-5-O-caffeoyl-D-quinate + coenzyme A <=> (E)-caffeoyl-CoA + L-quinate (EC 2.3.1.-; RXN-2622)
   enzyme: caffeoyl-CoA:quinate O-(hydroxycinnamoyl)transferase [Nicotiana tabacum], encoded by HCT (Q8GSM7)
   enzyme: caffeoyl-CoA:quinate O-(hydroxycinnamoyl)transferase [Coffea canephora], encoded by HCT (A4ZKI0)
   enzyme: hydroxycinnamoyl CoA quinate transferase [Solanum lycopersicum], encoded by HQT (Q70G32)
   enzyme: caffeoyl-CoA:quinate O-(hydroxycinnamoyl)transferase, gene not recorded (protein hydroxycinnamoyl-CoA: shikimate/quinate hydroxycinnamoyltransferase)
   enzyme: caffeoyl-CoA:quinate O-(hydroxycinnamoyl)transferase [Arabidopsis thaliana], encoded by At5g48930
7. (E)-4-coumaroyl-CoA + L-quinate => trans-5-O-(4-coumaroyl)-D-quinate + coenzyme A (EC 2.3.1.133; RXN-2601)
   enzyme: 4-coumaroyl-CoA:quinate O-(hydroxycinnamoyl)transferase, gene not recorded (protein hydroxycinnamoyl-CoA: shikimate/quinate hydroxycinnamoyltransferase)
   enzyme: hydroxycinnamoyl-CoA quinate hydroxycinnamoyltransferase [Coffea canephora], encoded by HQT (A4ZKM4)
   enzyme: 4-coumaroyl-CoA:quinate O-(hydroxycinnamoyl)transferase [Nicotiana tabacum], encoded by HCT (Q8GSM7)
   enzyme: 4-coumaroyl-CoA:quinate O-(hydroxycinnamoyl)transferase [Arabidopsis thaliana], encoded by At5g48930
   follows step 3
8. S-adenosyl-L-methionine + (E)-caffeoyl-CoA => H+ + feruloyl-CoA + S-adenosyl-L-homocysteine (EC 2.1.1.104; CAFFEOYL-COA-O-METHYLTRANSFERASE-RXN)
   enzyme: caffeoyl-CoA O-methyltransferase [Arabidopsis thaliana], encoded by CCOAOMT1 (At4g34050), TSM1 (At1g67990)
   enzyme: caffeoyl-CoA-O-methyltransferase [Capsicum chinense], encoded by CCoAOMT (O81646)
   enzyme: caffeoyl-CoA O-methyltransferase [Arabidopsis thaliana], encoded by CCoAOMT7 (At4g26220); cofactors: Mg2+
   enzyme: caffeoyl-CoA 3-O-methyltransferase [Mesembryanthemum crystallinum], encoded by PFOMT (Q6YI95); activated by Zn2+, Ca2+, Mg2+, Co2+; inhibited by Cu2+
   enzyme: caffeoyl-CoA O-methyltransferase [Oryza sativa], encoded by ROMT-15 (Os08g0498100); cofactors: Mg2+
   enzyme: caffeoyl-CoA 3-O methyltransferase [Coffea canephora], encoded by CCoAOMT1 (A4ZKM6)
   follows step 2, 6

Genes (24): CYP98A3, CYP98A36, CYP98A35, HCT, At5g48930, 4CL2, CNL, couB, 4CL1, LE4CL-1, ferA, 4CL3, 4CL5, HCT1a, HCT1b, C3H1, HQT, CCOAOMT1, TSM1, CCoAOMT, CCoAOMT7, PFOMT, ROMT-15, CCoAOMT1

Identifier: PWY-6039
Pathway class: Cinnamate Biosynthesis
Linked pathways: (E)-4-coumaroyl-CoA -> phenylpropanoid biosynthesis, initial reactions
Expected taxonomic range: Viridiplantae; Rubiaceae
References: PMID 12861362, 18069248, 17333503, 15107863

Summary:
Chlorogenic acids (CGAs) are a group of soluble phenolic compounds that are produced by a variety of plants, including Coffea canephora (robusta coffee).

CGAs include esters formed between certain hydroxycinnamic acids and quinate or its derivative shikimate. The most common CGA compound is 5-caffeoylquinate (5-CQA) [PMID 17333503]. Other main groups of CGAs identified in green coffee beans include other CQA isomers, as well as dicaffeoylquinic and feruloylquinic acid isomers [PMID 12861362].

CGAs fulfil various physiological roles in plants. For example, they are known to be involved in the protection of plants from abiotic stresses such as UV damage [Burchard00] and in increased resistance to bacterial infections [PMID 15107863].

Biosynthesis of 5-CQA can be catalyzed by the cytochrome P450 enzyme, CYP98A36. However, that enzyme can only hydroxylate the chlorogenic acid precursor 4-coumaroyl quinate. Another enzyme, CYP98A35, is able to metabolize both 4-coumaroyl quinate and 4-coumaroylshikimate with the same efficiency.

CGA biosynthesis and accumulation occurred mainly in the shoot tip and in the phloem of the vascular bundles. The biosynthetic activity of chlorogenic acids was clearly reduced in ripening and ripe seeds, especially in Coffea canephora [PMID 18069248]. An alternate pathway for CGA biosynthesis is described in chlorogenic acid biosynthesis II.
